UMP biosynthesis via salvage pathway: steps and enzymes across species

Class: Pyrimidine metabolism. Curated in 548 organisms.

Sub-pathway: UMP from uridine
Step 1 of 1:
- Uridine kinase (EC 2.7.1.48), 207 proteins: uridine + ATP = UMP + ADP + H(+); cytidine + ATP = CMP + ADP + H(+)
- Uridine-cytidine kinase 1 (EC 2.7.1.48), 5 proteins: uridine + ATP = UMP + ADP + H(+); cytidine + ATP = CMP + ADP + H(+)
- Uridine-cytidine kinase 2 (EC 2.7.1.48), 4 proteins: uridine + ATP = UMP + ADP + H(+); cytidine + ATP = CMP + ADP + H(+)
- Uridine-cytidine kinase-like 1 (EC 2.7.1.48), 2 proteins: uridine + ATP = UMP + ADP + H(+); cytidine + ATP = CMP + ADP + H(+)
- Uridine/cytidine kinase UKL1, chloroplastic (EC 2.7.1.48), 2 proteins: cytidine + ATP = CMP + ADP + H(+); uridine + ATP = UMP + ADP + H(+)
- Putative uridine kinase DAS2 (EC 2.7.1.48), 1 protein: uridine + ATP = UMP + ADP + H(+); cytidine + ATP = CMP + ADP + H(+)
- Putative uridine kinase C227.14 (EC 2.7.1.48), 1 protein: uridine + ATP = UMP + ADP + H(+); cytidine + ATP = CMP + ADP + H(+)
- Probable uridine-cytidine kinase (EC 2.7.1.48), 1 protein: uridine + ATP = UMP + ADP + H(+); cytidine + ATP = CMP + ADP + H(+)
- Uridine-cytidine kinase 1-A (EC 2.7.1.48), 1 protein: uridine + ATP = UMP + ADP + H(+); cytidine + ATP = CMP + ADP + H(+)
- Uridine-cytidine kinase 1-B (EC 2.7.1.48), 1 protein: uridine + ATP = UMP + ADP + H(+); cytidine + ATP = CMP + ADP + H(+)
- Uridine-cytidine kinase 2-A (EC 2.7.1.48), 1 protein: uridine + ATP = UMP + ADP + H(+); cytidine + ATP = CMP + ADP + H(+)
- Uridine-cytidine kinase 2-B (EC 2.7.1.48), 1 protein: uridine + ATP = UMP + ADP + H(+); cytidine + ATP = CMP + ADP + H(+)
- Uridine-cytidine kinase A (EC 2.7.1.48), 1 protein: uridine + ATP = UMP + ADP + H(+); cytidine + ATP = CMP + ADP + H(+)
- Uridine-cytidine kinase B (EC 2.7.1.48), 1 protein: uridine + ATP = UMP + ADP + H(+); cytidine + ATP = CMP + ADP + H(+)
- Uridine-cytidine kinase C (EC 2.7.1.48), 1 protein: uridine + ATP = UMP + ADP + H(+); cytidine + ATP = CMP + ADP + H(+)
- Uridine-cytidine kinase D (EC 2.7.1.48), 1 protein: uridine + ATP = UMP + ADP + H(+); cytidine + ATP = CMP + ADP + H(+)
- Uridine-cytidine kinase (EC 2.7.1.48), 1 protein: uridine + ATP = UMP + ADP + H(+); cytidine + ATP = CMP + ADP + H(+)
- Uridine kinase-like protein 3 (EC 2.7.1.48, 2.4.2.9), 1 protein: UMP + diphosphate = 5-phospho-alpha-D-ribose 1-diphosphate + uracil; cytidine + ATP = CMP + ADP + H(+); uridine + ATP = UMP + ADP + H(+)
- Uridine kinase-like protein 4 (EC 2.7.1.48, 2.4.2.9), 1 protein: UMP + diphosphate = 5-phospho-alpha-D-ribose 1-diphosphate + uracil; cytidine + ATP = CMP + ADP + H(+); uridine + ATP = UMP + ADP + H(+)
- Uridine kinase-like protein 5 (EC 2.7.1.48, 2.4.2.9), 1 protein: UMP + diphosphate = 5-phospho-alpha-D-ribose 1-diphosphate + uracil; cytidine + ATP = CMP + ADP + H(+); uridine + ATP = UMP + ADP + H(+)

Sub-pathway: uracil from cytosine
Step 1 of 1:
- Cytosine deaminase (EC 3.5.4.1), 2 proteins: cytosine + H2O + H(+) = uracil + NH4(+)
- Probable cytosine deaminase (EC 3.5.4.1), 1 protein: cytosine + H2O + H(+) = uracil + NH4(+)

Sub-pathway: uracil from uridine (phosphorylase route)
Step 1 of 1:
- Uridine phosphorylase (EC 2.4.2.3), 9 proteins: uridine + phosphate = alpha-D-ribose 1-phosphate + uracil
- Uridine phosphorylase 1 (EC 2.4.2.3), 2 proteins: uridine + phosphate = alpha-D-ribose 1-phosphate + uracil; 2'-deoxyuridine + phosphate = 2-deoxy-alpha-D-ribose 1-phosphate + uracil
- Uridine phosphorylase 2 (EC 2.4.2.3), 2 proteins: uridine + phosphate = alpha-D-ribose 1-phosphate + uracil; 2'-deoxyuridine + phosphate = 2-deoxy-alpha-D-ribose 1-phosphate + uracil
- Uridine and thymidine phosphorylase (EC 2.4.2.2), 1 protein: uridine + phosphate = alpha-D-ribose 1-phosphate + uracil; thymidine + phosphate = 2-deoxy-alpha-D-ribose 1-phosphate + thymine; 2'-deoxyuridine + phosphate = 2-deoxy-alpha-D-ribose 1-phosphate + uracil
- Uridine phosphorylase A (EC 2.4.2.3), 1 protein: uridine + phosphate = alpha-D-ribose 1-phosphate + uracil

Sub-pathway: UMP from uracil
Step 1 of 1:
- Uracil phosphoribosyltransferase (EC 2.4.2.9), 498 proteins: UMP + diphosphate = 5-phospho-alpha-D-ribose 1-diphosphate + uracil
- Uracil phosphoribosyltransferase 2 (EC 2.4.2.9), 1 protein: UMP + diphosphate = 5-phospho-alpha-D-ribose 1-diphosphate + uracil
- Uracil phosphoribosyltransferase 1 (EC 2.4.2.9), 1 protein: UMP + diphosphate = 5-phospho-alpha-D-ribose 1-diphosphate + uracil
- Uracil phosphoribosyltransferase urg2 (EC 2.4.2.9), 1 protein: UMP + diphosphate = 5-phospho-alpha-D-ribose 1-diphosphate + uracil
- Orotate phosphoribosyltransferase (EC 2.4.2.10, 2.4.2.9), 1 protein: orotidine 5'-phosphate + diphosphate = orotate + 5-phospho-alpha-D-ribose 1-diphosphate; UMP + diphosphate = 5-phospho-alpha-D-ribose 1-diphosphate + uracil
- Putative uracil phosphoribosyltransferase (EC 2.4.2.9), 1 protein: UMP + diphosphate = 5-phospho-alpha-D-ribose 1-diphosphate + uracil
- Uridine kinase-like protein 3 (EC 2.7.1.48, 2.4.2.9), 1 protein: UMP + diphosphate = 5-phospho-alpha-D-ribose 1-diphosphate + uracil; cytidine + ATP = CMP + ADP + H(+); uridine + ATP = UMP + ADP + H(+)
- Uridine kinase-like protein 4 (EC 2.7.1.48, 2.4.2.9), 1 protein: UMP + diphosphate = 5-phospho-alpha-D-ribose 1-diphosphate + uracil; cytidine + ATP = CMP + ADP + H(+); uridine + ATP = UMP + ADP + H(+)
- Uridine kinase-like protein 5 (EC 2.7.1.48, 2.4.2.9), 1 protein: UMP + diphosphate = 5-phospho-alpha-D-ribose 1-diphosphate + uracil; cytidine + ATP = CMP + ADP + H(+); uridine + ATP = UMP + ADP + H(+)
- Uracil phosphoribosyltransferase, chloroplastic (EC 2.4.2.9), 1 protein: UMP + diphosphate = 5-phospho-alpha-D-ribose 1-diphosphate + uracil
